SynGO synapse annotation of Atg5
Organism: Mus musculus
Type: Gene Ontology causal activity model
Rationale: ATG5 and ATG16L1 are well known to be involved in LC3 lipid conjugation which is essential for autophagosome formation. Here authors show that ATG5 (and also ATG16L1) are involved in the regulation of axonal microtubuli and transport of axonal cargo. In accordance with this, ATG5 KO cells and ATG16L1 KO cells show axonal dwellings in cortical axons that are mostly located at presynaptic sites (Fig. 2, 3) and a reduction of microtubuli dynamics (Fig. 4).. Experimental description: from M&M: "Tamoxifen-inducible ATG5 KO mice (ATG5flox/flox: B6.Cg-Tg(CAG-cre/Esr1*)5Amc/J) were described previously. Forebrain confined ATG5 KO mice were created by crossing of Atg5flox/flox mice with the CamKIIα-Cre line."
Gene products: Atg5

Annotated activities:
1. activity of Atg5 [cell fractionation, cell-based assay, confocal microscopy, knockout, qualitative western immunoblotting: PMID 32210230]
   part of: axonal transport (occurs in glutamatergic synapse) [PMID 32210230]